Regulator: ZBTB45 (zinc finger and BTB domain containing 45)
Species: Homo sapiens
Database: CollecTRI2
Regulator class: DNA-binding transcription factor
Content: signed links from curated resources and from text mining of abstracts (ExTRI2); counts in brackets are statements of an increase or a decrease

Repressed targets (2):
- GFAP (glial fibrillary acidic protein): ExTRI2; PMID 21131782
- CD44 (CD44 molecule (IN blood group)): ExTRI2; PMID 21131782
